Relations of Homo sapiens RUBCNL in PhosphoSitePlus, through Pathway Commons

RUBCNL has its phosphorylation controlled by MTOR [PMID 30704899].